cytidine(32) in tRNA (cpd41903) in ModelSEED biochemistry

Consumed in:
- S-Adenosyl-L-methionine + cytidine(32) in tRNA <=> S-Adenosyl-homocysteine + H+ + 2'-O-methylcytidine(32) in tRNA (rxn51627)
- ATP + Donor-H2 + cytidine(32) in tRNA + S-sulfanyl-L-cysteinyl-[cysteine desulfurase] <=> PPi + AMP + H+ + Sulfur-Acceptors + L-cysteinyl-[cysteine desulfurase] + 2-thiocytidine(32) in tRNA (rxn54208)